Organism: Salmonella gallinarum (strain 287/91 / NCTC 13346)

Member: Bifunctional protein FolD, gene folD (SG0554), UniProt B5R6X5, EC 1.5.1.5, 3.5.4.9
  (6R)-5,10-methylene-5,6,7,8-tetrahydrofolate + NADP(+) = (6R)-5,10-methenyltetrahydrofolate + NADPH [RHEA:22812]
  (6R)-5,10-methenyltetrahydrofolate + H2O = (6R)-10-formyltetrahydrofolate + H(+) [RHEA:23700]
  Function: Catalyzes the oxidation of 5,10-methylenetetrahydrofolate to 5,10-methenyltetrahydrofolate and then the hydrolysis of 5,10-methenyltetrahydrofolate to 10-formyltetrahydrofolate.
  Evidence for the pathway: by sequence model

Pathway: tetrahydrofolate interconversion (one-carbon metabolism) in Salmonella gallinarum (strain 287/91 / NCTC 13346).
